MNXR131691: glutaconate CoA-transferase

Reaction: butanoyl-CoA + trans-glutaconate = butanoate + (2E)-glutaconyl-CoA
Mass and charge balanced.
Compounds:
- butanoyl-CoA (MNXM1104300; chebi:57371), C25H38N7O17P3S, charge -4, SMILES CCCC(=O)SCCNC(=O)CCNC(=O)[C@H](O)C(C)(C)COP(=O)([O-])OP(=O)([O-])OC[C@H]1O[C@@H](N2C=NC3=C2N=CN=C3N)[C@H](O)[C@@H]1OP(=O)([O-])[O-]
- trans-glutaconate (MNXM733969; chebi:36460), C5H4O4, charge -2, SMILES O=C([O-])/C=C/CC(=O)[O-]
- butanoate (MNXM458; chebi:17968), C4H7O2, charge -1, SMILES CCCC(=O)[O-]
- (2E)-glutaconyl-CoA (MNXM725881; chebi:57353), C26H35N7O19P3S, charge -5, SMILES CC(C)(COP(=O)([O-])OP(=O)([O-])OC[C@H]1O[C@@H](N2C=NC3=C2N=CN=C3N)[C@H](O)[C@@H]1OP(=O)([O-])[O-])[C@@H](O)C(=O)NCCC(=O)NCCSC(=O)/C=C/CC(=O)[O-]
EC numbers: 2.8.3.12 (glutaconate CoA-transferase)

The same reaction in each source database:
- SABIO-RK 13027: Butanoate + Glutaconyl-1-CoA = Butanoyl-CoA + (E)-Glutaconate
